Organism: Escherichia coli K-12 MG1655
Source: RegulonDB 14.5
Location: 4018855-4021866, forward strand
Promoter sequences: the transcription start is the capital letter

Genes in order:
1. ubiE (b3833): bifunctional 2-octaprenyl-6-methoxy-1,4-benzoquinol methylase and demethylmenaquinone methyltransferase
2. ubiJ (b3834): ubiquinone biosynthesis accessory factor UbiJ
3. ubiB (b3835): ubiquinone biosynthesis protein UbiB

Transcription units:
- ubiE, ubiJ, ubiB. Strong evidence, PMID 10960098, 31964733.

Operon: ubiEJB
